Increased, Deformed Wing Virus levels leads to Weakened, Colony
Key event relationship 1155, AOP-Wiki
Upstream event: Increased, Deformed Wing Virus levels
Downstream event: Weakened, Colony

Part of:
- Varroa mite infestation increases virus levels leading to colony loss/failure (AOP 179)